AKR1C4 (aldo-keto reductase family 1, member C4 (chlordecone reductase; 3-alpha hydroxysteroid dehydrogenase, type I; dihydrodiol dehydrogenase 4))
Signalling relations curated in SPIKE. Organism: Homo sapiens.

- Upstream: HNF4A regulates (effect not stated) AKR1C4 by transcription regulation [Ozeki 2002, PMID 12220531] [Ozeki 2001, PMID 11284743]
- Upstream: HNF4G regulates (effect not stated) AKR1C4 by transcription regulation [Ozeki 2002, PMID 12220531] [Ozeki 2001, PMID 11284743]